Dyrk1a (MGI:MGI:1330299)
Organism: Mus musculus
Type: Gene Ontology causal activity model

Annotated activities:
- Dyrk1a acts causally upstream of or within peptidyl-tyrosine phosphorylation [direct assay: PMID 21470964]
- Dyrk1a acts causally upstream of or within negative regulation of mRNA splicing, via spliceosome [mutant phenotype: PMID 21470964]
- Dyrk1a has non-membrane spanning protein tyrosine kinase activity [sequence orthology: PMID 9748265]
- Dyrk1a has protein binding; input Rad54l2 [physical interaction: PMID 15199138]
- Dyrk1a has protein binding; input Srsf2 [physical interaction: PMID 21470964]
Other statements:
- Dyrk1a (part of ribonucleoprotein complex) [direct assay: PMID 21709260]